One subsystem of iECO103_1326, a genome-scale metabolic model of Escherichia coli O103:H2 str. 12009: 10 reactions and 13 genes.

reaction | equation | compartment | EC | gene rule | PMID
Alanine racemase | L-Alanine <=> D-Alanine | cytosol | 5.1.1.1 | dadX or alr | -
D-Amino acid dehydrogenase | D-Alanine + FAD + H2O => FADH2 + Ammonium + Pyruvate | cytosol | 1.4.99.1 | dadA | -
L-alanine transaminase | 2-Oxoglutarate + L-Alanine <=> L-Glutamate + Pyruvate | cytosol | 2.6.1.2 | yfbQ or yfdZ | -
Aspartate transaminase | 2-Oxoglutarate + L-Aspartate <=> L-Glutamate + Oxaloacetate | cytosol | 2.6.1.1 | aspC | -
L-asparaginase | L-Asparagine + H2O => L-Aspartate + Ammonium | periplasm | 3.5.1.38, 3.5.5.4, 3.5.1.1 | ansB | -
Valine-pyruvate aminotransferase | 3-Methyl-2-oxobutanoate + L-Alanine => Pyruvate + L-Valine | cytosol | 2.6.1.66 | avtA | -
L-asparaginase | L-Asparagine + H2O => L-Aspartate + Ammonium | cytosol | 3.5.1.38, 3.5.5.4, 3.5.1.1 | ansA or iaaA | -
Asparagine synthase (glutamine-hydrolysing) | L-Aspartate + ATP + L-Glutamine + H2O => AMP + L-Asparagine + L-Glutamate + H+ + Diphosphate | cytosol | 6.3.5.4 | asnB | -
Asparagine synthetase | L-Aspartate + ATP + Ammonium => AMP + L-Asparagine + H+ + Diphosphate | cytosol | 6.3.1.1, 6.3.5.4 | asnA | -
L-aspartase | L-Aspartate => Fumarate + Ammonium | cytosol | 4.3.1.1 | aspA | -

Genes: dadX, alr, yfbQ, yfdZ, ansA, iaaA, ansB, asnB, asnA, aspA, aspC, dadA, avtA

Subsystem: Alanine and Aspartate Metabolism